YNCG0040C (SGD:S000006641)
GO-CAM causal activity model. Organism: Saccharomyces cerevisiae S288C.

Annotated activities:
- YNCG0040C acts in translational elongation [PMID 9023104]
- YNCG0040C has triplet codon-amino acid adaptor activity [PMID 9023104]
Other statements:
- YNCG0040C (located in cytosol) [PMID 9023104]